CCDC167 (Homo sapiens): relations recorded in Comparative Toxicogenomics Database
Pathway Commons computed the links between genes from records about chemicals. Many just mean that two genes share a chemical or a treatment in the cited papers.

CCDC167 has its expression controlled by INS [PMID 28628672].
CCDC167 has its state changed by AQP7 [PMID 11972053, 32406909]; AQP9 [PMID 11972053, 19341753, 32406909]; AS3MT [PMID 28537708, 32406909]; CTSL [PMID 23968587, 32406909]; GSTO1 [PMID 16930657, 32406909]; PNP [PMID 12928150, 19248796, 32406909]; SLCO1B1 [PMID 16479312, 32406909].
CCDC167 is affected by (-)-epigallocatechin 3-gallate [PMID 22079256]; 3-isobutyl-1-methyl-7H-xanthine [PMID 28628672]; 5-aza-2'-deoxycytidine [PMID 23300844]; Aflatoxin B2 alpha [PMID 30157460]; FR900359 [PMID 37730182]; Lactic Acid [PMID 30851411]; Nicotine [PMID 23825647]; aristolochic acid A [PMID 33212167]; arsenite(3-) [PMID 32406909]; avobenzone [PMID 31016361]; benzo[e]pyrene [PMID 30157460]; bisphenol F [PMID 28628672]; cisplatin [PMID 23300844, 27392435, 27594783]; copper(II) sulfate [PMID 19549813]; coumestrol [PMID 19167446]; crocidolite asbestos [PMID 29523930]; cyclosporin A [PMID 20106945, 25562108, 27989131]; dexamethasone [PMID 28628672]; disodium selenite [PMID 18175754]; diuron [PMID 35967413]; indometacin [PMID 28628672]; methapyrilene [PMID 30157460]; nickel atom [PMID 25583101]; nickel sulfate [PMID 22714537]; potassium chromate [PMID 22079256].
CCDC167 is affected by tunicamycin [PMID 22378314]; valproic acid [PMID 23179753, 25979313, 28001369].
CCDC167 is in a complex with G3BP1.